Organism: Saccharomyces cerevisiae S288C
Assembly: Heterodimer

Components:
- SWI6 (Regulatory protein SWI6, UniProt P09959), 1 copy
- SWI4 (Regulatory protein SWI4, UniProt P25302), 1 copy

Evidence: physical interaction evidence used in manual assertion (ECO:0000353); intact:EBI-1267998
References: PMID 11206552, PMID 7917338

Complex: SBF transcription complex
Complex Portal accession: CPX-946
Also called: SBF transcription factor complex; SCB binding factor; SWI4/SWI6 complex; SWI4/6 complex; Swi4/6 cell cycle box binding factor.

Heteromeric transcription factor, composed of a regulatory subunit SWI6) and a DNA-binding protein (SWI4), that activates gene expression during the G1/S transition of the cell cycle. Binds to a sequence motif called the SCB element (Swi4/6 cell cycle box, CACGAAA) which acts as a late Gl-specific UAS element in genes predominantly involved in budding, and in membrane and cell-wall biosynthesis.

Properties: MW = 180 kDa

Gene Ontology: G1/S transition of mitotic cell cycle (GO:0000082); regulation of transcription, DNA-templated (GO:0006355); nucleus (GO:0005634); SBF transcription complex (GO:0033309); DNA-binding transcription factor activity (GO:0003700)